3,4,5,3',4'-pentachlorobiphenyl
Salmo salar, Comparative Toxicogenomics Database, MeSH C023035

3,4,5,3',4'-pentachlorobiphenyl results in increased expression of mRNA:
- CYP1A (PMID 20946947)
